MNXR103073: Phosphatidic acid phosphatase

Reaction: Phosphatidic acid (homo sapiens) + H2O = Diacylglycerol (homo sapiens) + phosphate
Not balanced or not checked.

The same reaction in each source database:
- BiGG PPAP (Phosphatidic acid phosphatase): Phosphate + Diacylglycerol (homo sapiens) = H2O H2O + Phosphatidic acid (homo sapiens)
